Caption: The russet symptoms of different fruits and the proposed model of russeting in tree fruit. (A–E) The russet symptom of “Rugiada” apple, SlDCR-RNAi tomato, “Apple” mango, kiwifruit, and “Sunshine Muscat” grape (derived from ; ; ; ; , respectively). (F) The symptoms and microscopic histomorphology of “Zaoshengxinshui” (upper), “Cuiguan” (middle), and “Cuiyu” (lower, derived from ). (G) A proposed model of russeting in tree fruit. The lignin synthetic and fatty acid synthetic pathway provide precursors for suberin synthesis with other compounds during russeting. The compounds of lignin pathway including phenylalanine, cinnamate, ferulate, and coniteryl aldehyde and the compounds of fatty acid pathway including long-chain fatty acid and ω-hydroxyacid usually increase in russet fruit. The wax synthetic and flavonoid synthetic pathway were suppressed because of the accumulation of long-chain FA and lignin. PAL, Phenylalanine ammonia-lyase; C4H, cinnamate-4-hydroxylase; 4CL, 4-coumaric acid: CoA ligase; HCT, lignin synthase; COMT, caffeic acid 3-O-methyltransferase; C3H, coumaryl coenzyme A3-hydroxylase; F5H, flavonoid 5-hydroxylase; CCR, cinnamoyl-CoA reductase; CAD, cinnamyl alcohol dehydrogenase; LAC, laccase; LACS, long-chain acyl-CoA synthetase; KCS, β-ketoacyl-CoA synthase; GPAT, glycerol-3-phosphate acyltransferase; ABCG, ATP-binding cassette subfamily G; PS, polyester synthase.
Paper: Advances in Understanding the Causes, Molecular Mechanism, and Perspectives of Russeting on Tree Fruit. Shenghui Jiang, et al. Front Plant Sci. 2022;13:834109. PMC8919063, F1
Pathway figure: Advances in Understanding the Causes, Molecular Mechanism, and Perspectives of Russeting on Tree Fruit
